MNXR115248: exodeoxyribonuclease VII

Reaction: a single-stranded oligodeoxyribonucleotide + a ribonucleoside 5'-phosphate = a single stranded DNA + H2O
Not balanced or not checked.
Compounds:
- a single-stranded oligodeoxyribonucleotide (MNXM21762; metacycM:SS-Oligodeoxyribonucleotides), C15H21O16P3*5, charge -3, SMILES [*]O[C@H]1C[C@H]([*])O[C@@H]1COP(=O)([O-])O[C@H]1C[C@H]([*])O[C@@H]1COP(=O)([O-])O[C@H]1C[C@H]([*])O[C@@H]1COP(=O)([O-])O[*]
- a ribonucleoside 5'-phosphate (MNXM737908; chebi:58043), C5H8O7P*, charge -2, SMILES [*][C@@H]1O[C@H](COP(=O)([O-])[O-])[C@@H](O)[C@H]1O
- a single stranded DNA (MNXM82158; metacycM:Single-Stranded-DNAs), C15H21O19P4*5, charge -4, SMILES [*]OP(=O)([O-])OC[C@H]1O[C@@H]([*])C[C@@H]1OP(=O)([O-])OC[C@H]1O[C@@H]([*])C[C@@H]1OP(=O)([O-])OC[C@H]1O[C@@H]([*])C[C@@H]1OP(=O)([O-])O[*]
- H2O (WATER; mnx:WATER), H2O, charge 0, SMILES [H]O[H]
EC numbers: 3.1.11.6 (exodeoxyribonuclease VII)

The same reaction in each source database:
- MetaCyc 3.1.11.6-RXN: a single stranded DNA + H2O => a ribonucleoside 5'-monophosphate + a single-stranded oligodeoxyribonucleotide
